One subsystem of iSBO_1134, a genome-scale metabolic model of Shigella boydii Sb227: 217 reactions and 171 genes (part 1 of 2).

- Apoprotein + CoA -> Acyl carrier protein + H+ + Adenosine 3',5'-bisphosphate in the cytosol. Acyl-carrier protein synthase (EC 2.7.8.7), encoded by yhhU [SBO_3472] or acpS [SBO_2591].
- Chorismate + L-Glutamine -> 4-amino-4-deoxychorismate + L-Glutamate in the cytosol. 4-amino-4-deoxychorismate synthase (EC 2.6.1.85), encoded by pabA [SBO_3342] and pabB [SBO_1272].
- 4-amino-4-deoxychorismate -> 4-Aminobenzoate + H+ + Pyruvate in the cytosol. 4-aminobenzoate synthase (EC 4.1.3.38), encoded by pabC [SBO_1967].
- 4-Aminobenzoate + 6-hydroxymethyl-dihydropterin pyrophosphate -> Dihydropteroate + Diphosphate in the cytosol. Dihydropteroate synthase (EC 2.5.1.15), encoded by folP [SBO_3205].
- ATP + Dihydropteroate + L-Glutamate -> ADP + 7,8-Dihydrofolate + H+ + Phosphate in the cytosol. Dihydrofolate synthase (EC 6.3.2.12, 6.3.2.17), encoded by folC [SBO_2352].
- 7,8-Dihydrofolate + H+ + NADPH <-> NADP+ + 5,6,7,8-Tetrahydrofolate in the cytosol. Dihydrofolate reductase (EC 1.5.1.3), encoded by ydgB [SBO_1530] or folA [SBO_0037].
- Glyceraldehyde 3-phosphate + H+ + Pyruvate -> CO2 + 1-deoxy-D-xylulose 5-phosphate in the cytosol. 1-deoxy-D-xylulose 5-phosphate synthase (EC 2.2.1.7), encoded by dxs [SBO_0314].
- 1-deoxy-D-xylulose 5-phosphate + H+ + NADPH -> 2-C-methyl-D-erythritol 4-phosphate + NADP+ in the cytosol. 1-deoxy-D-xylulose reductoisomerase (EC 1.1.1.267), encoded by yaeM [SBO_0161].
- 2-C-methyl-D-erythritol 4-phosphate + CTP + H+ -> 4-(cytidine 5'-diphospho)-2-C-methyl-D-erythritol + Diphosphate in the cytosol. 2-C-methyl-D-erythritol 4-phosphate cytidylyltransferase (EC 2.7.7.60), encoded by ygbP [SBO_2773].
- 4-(cytidine 5'-diphospho)-2-C-methyl-D-erythritol + ATP -> 2-phospho-4-(cytidine 5'-diphospho)-2-C-methyl-D-erythritol + ADP + H+ in the cytosol. 4-(cytidine 5'-diphospho)-2-C-methyl-D-erythritol kinase (EC 2.7.1.148), encoded by ychB [SBO_1859].
- 2-phospho-4-(cytidine 5'-diphospho)-2-C-methyl-D-erythritol -> 2-C-methyl-D-erythritol 2,4-cyclodiphosphate + CMP in the cytosol. 2-C-methyl-D-erythritol 2,4-cyclodiphosphate synthase (EC 4.6.1.12), encoded by ygbB [SBO_2774].
- 2-C-methyl-D-erythritol 2,4-cyclodiphosphate + 2 Flavodoxin reduced + H+ -> 2 Flavodoxin semi oxidized + 1-hydroxy-2-methyl-2-(E)-butenyl 4-diphosphate + H2O in the cytosol. 2C-methyl-D-erythritol 2,4 cyclodiphosphate dehydratase, encoded by (fldB [SBO_3097] and gcpE [SBO_2539]) or (fldA [SBO_0546] and gcpE [SBO_2539]).
- 1-hydroxy-2-methyl-2-(E)-butenyl 4-diphosphate + H+ + NADH -> Dimethylallyl diphosphate + H2O + NAD+ in the cytosol. 1-hydroxy-2-methyl-2-(E)-butenyl 4-diphosphate reductase (dmpp) (EC 1.17.1.2), encoded by lytB [SBO_0028].
- Dimethylallyl diphosphate + Isopentenyl diphosphate -> Geranyl diphosphate + Diphosphate in the cytosol. Dimethylallyltranstransferase (EC 2.5.1.1), encoded by ispA [SBO_0315].
- Geranyl diphosphate + Isopentenyl diphosphate -> Farnesyl diphosphate + Diphosphate in the cytosol. Geranyltranstransferase (EC 2.5.1.10), encoded by ispA [SBO_0315].
- Farnesyl diphosphate + H2O + Protoheme -> Heme O + Diphosphate in the cytosol. Heme O synthase (EC 2.5.1.-), encoded by cyoE [SBO_0322].
- Farnesyl diphosphate + 5 Isopentenyl diphosphate -> All-trans-Octaprenyl diphosphate + 5 Diphosphate in the cytosol. Octaprenyl pyrophosphate synthase (EC 2.5.1.90), encoded by ispB [SBO_3195].
- 1,4-Dihydroxy-2-naphthoate + H+ + All-trans-Octaprenyl diphosphate -> 2-Demethylmenaquinol 8 + CO2 + Diphosphate in the cytosol. 1,4-dihydroxy-2-naphthoate octaprenyltransferase (EC 2.5.1.74), encoded by menA [SBO_3947].
- 2-Demethylmenaquinol 8 + S-Adenosyl-L-methionine -> S-Adenosyl-L-homocysteine + H+ + Menaquinol 8 in the cytosol. S-adenosylmethione:2-demthylmenaquinole methyltransferase (menaquinone 8) (EC 2.1.1.163), encoded by ubiE [SBO_3847].
- 4-Hydroxybenzoate + All-trans-Octaprenyl diphosphate -> 3-Octaprenyl-4-hydroxybenzoate + Diphosphate in the cytosol. Hydroxybenzoate octaprenyltransferase (EC 2.5.1.39), encoded by ubiA [SBO_4077].
- 3-Octaprenyl-4-hydroxybenzoate + H+ -> 2-Octaprenylphenol + CO2 in the cytosol. Octaprenyl-hydroxybenzoate decarboxylase (EC 4.1.1.98), encoded by yigC [SBO_3855] and ubiX [SBO_2348].
- 2-Octaprenylphenol + 0.5 O2 -> 2-Octaprenyl-6-hydroxyphenol in the cytosol. 2-Octaprenylphenol hydroxylase, encoded by yigR [SBO_3849].
- 2-Octaprenyl-6-hydroxyphenol + S-Adenosyl-L-methionine -> 2-Octaprenyl-6-methoxyphenol + S-Adenosyl-L-homocysteine + H+ in the cytosol. 2-octaprenyl-6-hydroxyphenol methylase (EC 2.1.1.222), encoded by ubiG [SBO_2064].
- 2-Octaprenyl-6-methoxyphenol + 0.5 O2 -> 2-Octaprenyl-6-methoxy-1,4-benzoquinol in the cytosol. 2-octaprenyl-6-methoxyphenol hydroxylase, encoded by ubiH [SBO_3085].
- 2-Octaprenyl-6-methoxy-1,4-benzoquinol + S-Adenosyl-L-methionine -> 2-Octaprenyl-3-methyl-6-methoxy- 1,4-benzoquinol + S-Adenosyl-L-homocysteine + H+ in the cytosol. 2-Octaprenyl-6-methoxy-benzoquinol methylase (EC 2.1.1.201), encoded by ubiE [SBO_3847].
- 2-Octaprenyl-3-methyl-6-methoxy- 1,4-benzoquinol + 0.5 O2 -> 2-Octaprenyl-3-methyl-5-hydroxy-6-methoxy-1,4-benzoquinol in the cytosol. 2-Octaprenyl-3-methyl-6-methoxy-1,4-benzoquinol hydroxylase, encoded by yleB [SBO_0526].
- 2-Octaprenyl-3-methyl-5-hydroxy-6-methoxy-1,4-benzoquinol + S-Adenosyl-L-methionine -> S-Adenosyl-L-homocysteine + H+ + Ubiquinol-8 in the cytosol. 3-Dimethylubiquinonol 3-methyltransferase (EC 2.1.1.64), encoded by ubiG [SBO_2064].
- 2-Octaprenyl-3-methyl-6-methoxy- 1,4-benzoquinol + 2 ATP + 3 H2O + NAD+ -> 2-Octaprenyl-3-methyl-5-hydroxy-6-methoxy-1,4-benzoquinol + 2 ADP + 3 H+ + NADH + 2 Phosphate in the cytosol. 2-Octaprenyl-3-methyl-6-methoxy-1,4-benzoquinol hydroxylase (anaerobic), no gene assigned.
- 2-Octaprenyl-6-methoxyphenol + 2 ATP + 3 H2O + NAD+ -> 2-Octaprenyl-6-methoxy-1,4-benzoquinol + 2 ADP + 3 H+ + NADH + 2 Phosphate in the cytosol. 2-octaprenyl-6-methoxyphenol hydroxylase (anaerobic), no gene assigned.
- 2-Octaprenylphenol + 2 ATP + 3 H2O + NAD+ -> 2-Octaprenyl-6-hydroxyphenol + 2 ADP + 3 H+ + NADH + 2 Phosphate in the cytosol. 2-Octaprenylphenol hydroxylase (anaerobic), no gene assigned.
- Farnesyl diphosphate + 8 Isopentenyl diphosphate -> 8 Diphosphate + Undecaprenyl diphosphate in the cytosol. Undecaprenyl diphosphate synthase (EC 2.5.1.31), encoded by yaeS [SBO_0162].
- Isopentenyl diphosphate <-> Dimethylallyl diphosphate in the cytosol. Isopentenyl-diphosphate D-isomerase (EC 5.3.3.2), encoded by SBO_3103.
- 1-hydroxy-2-methyl-2-(E)-butenyl 4-diphosphate + H+ + NADH -> H2O + Isopentenyl diphosphate + NAD+ in the cytosol. 1-hydroxy-2-methyl-2-(E)-butenyl 4-diphosphate reductase (ipdp) (EC 1.17.1.2), encoded by lytB [SBO_0028].
- 2-C-methyl-D-erythritol 2,4-cyclodiphosphate + NADH -> 1-hydroxy-2-methyl-2-(E)-butenyl 4-diphosphate + H2O + NAD+ in the cytosol. 2C-methyl-D-erythritol 2,4 cyclodiphosphate dehydratase, encoded by gcpE [SBO_2539].
- 1-deoxy-D-xylulose 5-phosphate + NAD+ + O-Phospho-4-hydroxy-L-threonine -> CO2 + 2 H2O + H+ + NADH + Pyridoxine 5'-phosphate + Phosphate in the cytosol. Pyridoxine 5'-phosphate synthase, encoded by pdxA [SBO_0041] and pdxJ [SBO_2592].
- NAD+ + Pyridoxine 5'-phosphate -> H+ + NADH + Pyridoxal 5'-phosphate in the cytosol. Pyridoxine 5'-phosphate oxidase (anaerboic, no gene assigned.
- D-Alanine + Pyridoxal 5'-phosphate -> Pyridoxamine 5'-phosphate + Pyruvate in the cytosol. D-alanine transaminase, encoded by glyA [SBO_2579] or ybjU [SBO_0803].
- H2O + Pyridoxamine 5'-phosphate -> Phosphate + Pyridoxamine in the cytosol. Hypothetical enyme (EC 3.1.3.74), no gene assigned.
- H2O + O2 + Pyridoxamine 5'-phosphate -> Hydrogen peroxide + Ammonium + Pyridoxal 5'-phosphate in the cytosol. Pyridoxamine 5'-phosphate oxidase (EC 1.4.3.5), encoded by pdxH [SBO_1496].
- L-Alanine + Pyridoxal 5'-phosphate -> Pyridoxamine 5'-phosphate + Pyruvate in the cytosol. Alanine transaminase, encoded by ybjU [SBO_0803] or glyA [SBO_2579].
- H2O + Pyridoxal 5'-phosphate -> Phosphate + Pyridoxal in the cytosol. Pyridoxal 5-phosphate phosphatase (EC 3.1.3.74), encoded by cof [SBO_0340] or yigL [SBO_3838] or ybhA [SBO_0621].
- ATP + Pyridoxal -> ADP + H+ + Pyridoxal 5'-phosphate in the cytosol. Pyridoxal kinase (EC 2.7.1.35), encoded by pdxY [SBO_1498].
- O2 + Pyridoxine 5'-phosphate -> Hydrogen peroxide + Pyridoxal 5'-phosphate in the cytosol. Pyridoxine 5'-phosphate oxidase (EC 1.4.3.5), encoded by pdxH [SBO_1496].
- H2O + Pyridoxine 5'-phosphate -> Phosphate + Pyridoxine in the cytosol. Pyridoxine 5-phosphate phosphatase (EC 3.1.3.74), encoded by ybhA [SBO_0621].
- ATP + L-Cysteine + L-Glutamate -> ADP + Gamma-L-Glutamyl-L-cysteine + H+ + Phosphate in the cytosol. Gamma-glutamylcysteine synthetase (EC 6.3.2.2), encoded by gshA [SBO_2829].
- ATP + Gamma-L-Glutamyl-L-cysteine + Glycine -> ADP + Reduced glutathione + H+ + Phosphate in the cytosol. Glutathione synthetase (EC 6.3.2.3), encoded by gshB [SBO_3043].
- Formaldehyde + Reduced glutathione <-> Hydroxymethylglutathione in the cytosol. Formaldehyde glutathione ligase (spontaneous) (EC 4.4.1.22), spontaneous (no gene).
- Oxidized glutathione + H+ + NADPH <-> 2 Reduced glutathione + NADP+ in the cytosol. Glutathione oxidoreductase (EC 1.8.1.7), encoded by gor [SBO_3498].
- ATP + L-Glutamate + TRNA (Glu) -> AMP + L-Glutamyl-tRNA(Glu) + Diphosphate in the cytosol. Glutamyl-tRNA synthetase (EC 6.1.1.17, 6.1.1.24), encoded by gltX [SBO_2426].
- L-Glutamyl-tRNA(Glu) + H+ + NADPH -> L-Glutamate 1-semialdehyde + NADP+ + TRNA (Glu) in the cytosol. Glutamyl-tRNA reductase (EC 1.2.1.70), encoded by hemA [SBO_1857].
- L-Glutamate 1-semialdehyde <-> 5-Amino-4-oxopentanoate in the cytosol. Glutamate-1-semialdehyde aminotransferase (EC 5.4.3.8), encoded by hemL [SBO_0143].
- 2 5-Amino-4-oxopentanoate -> 2 H2O + H+ + Porphobilinogen in the cytosol. Porphobilinogen synthase (EC 4.2.1.24), encoded by hemB [SBO_0263].
- H2O + 4 Porphobilinogen -> Hydroxymethylbilane + 4 Ammonium in the cytosol. Hydroxymethylbilane synthase (EC 2.5.1.61, 4.3.1.8), encoded by hemC [SBO_3816].
- Hydroxymethylbilane -> H2O + Uroporphyrinogen III in the cytosol. Uroporphyrinogen-III synthase (EC 4.2.1.75), encoded by hemD [SBO_3815].
- 2 S-Adenosyl-L-methionine + Uroporphyrinogen III -> 2 S-Adenosyl-L-homocysteine + Dihydrosirohydrochlorin + H+ in the cytosol. Uroporphyrinogen methyltransferase (EC 2.1.1.107), encoded by hemX [SBO_3814] or cysG [SBO_3350].
- Dihydrosirohydrochlorin + NAD+ -> H+ + NADH + Sirohydrochlorin in the cytosol. Sirohydrochlorin dehydrogenase (NAD) (EC 1.3.1.76), encoded by cysG [SBO_3350].
- Fe2+ + Sirohydrochlorin -> 3 H+ + Siroheme in the cytosol. Sirohydrochlorin ferrochelatase (EC 4.99.1.4), encoded by cysG [SBO_3350].
- Co2+ + Dihydrosirohydrochlorin -> Cobalt-precorrin-2 + 2 H+ in the cytosol. Sirohydrochlorin cobaltochelatase (EC 4.99.1.3), encoded by cysG [SBO_3350].
- 4 H+ + Uroporphyrinogen III -> 4 CO2 + Coproporphyrinogen III in the cytosol. Uroporphyrinogen decarboxylase (uroporphyrinogen III) (EC 4.1.1.37), encoded by hemE [SBO_4018].
- Coproporphyrinogen III + 2 H+ + O2 -> 2 CO2 + 2 H2O + Protoporphyrinogen IX in the cytosol. Coproporphyrinogen oxidase (O2 required) (EC 1.3.3.3), encoded by hemF [SBO_2461].
- 1.5 O2 + Protoporphyrinogen IX -> 3 H2O + Protoporphyrin in the cytosol. Protoporphyrinogen oxidase (aerobic) (EC 1.3.3.4), encoded by hemG [SBO_3862].
- Fe2+ + Protoporphyrin -> 2 H+ + Protoheme in the cytosol. Ferrochelatase (EC 4.99.1.1), encoded by hemH [SBO_0375].
- 3 Fumarate + Protoporphyrinogen IX -> Protoporphyrin + 3 Succinate in the cytosol. Protoporphyrinogen oxidase (anaerobic) (EC 1.3.3.4), encoded by hemG [SBO_3862].
- 2 S-Adenosyl-L-methionine + Coproporphyrinogen III -> 2 CO2 + 2 5'-Deoxyadenosine + 2 L-Methionine + Protoporphyrinogen IX in the cytosol. Oxygen Independent coproporphyrinogen-III oxidase (EC 1.3.98.3, 1.3.99.22), encoded by hemN [SBO_3879].
- 5'-Deoxyadenosine + H2O -> 5'-deoxyribose + Adenine in the cytosol. 5'-deoxyadenosine nuclosidase, encoded by pfs [SBO_0148].
- L-Glutamate + 2-Oxo-3-hydroxy-4-phosphobutanoate <-> 2-Oxoglutarate + O-Phospho-4-hydroxy-L-threonine in the cytosol. O-Phospho-4-hydroxy-L-threonine:2-oxoglutarate aminotransferase (EC 2.6.1.52), encoded by serC [SBO_2193].
- 2-Oxoglutarate + H+ + Isochorismate -> 2-succinyl-5-enolpyruvyl-6-hydroxy-3-cyclohexene-1-carboxylate + CO2 in the cytosol. 2-succinyl-5-enolpyruvyl-6-hydroxy-3-cyclohexene-1-carboxylate synthase (EC 2.2.1.9), encoded by menD [SBO_2301].
- 2-succinyl-5-enolpyruvyl-6-hydroxy-3-cyclohexene-1-carboxylate -> 2-Succinyl-6-hydroxy-2,4-cyclohexadiene-1-carboxylate + Pyruvate in the cytosol. 2-succinyl-6-hydroxy-2,4-cyclohexadiene 1-carboxylate synthase (EC 4.2.99.20), encoded by yfbB [SBO_2300].
- 2-Succinyl-6-hydroxy-2,4-cyclohexadiene-1-carboxylate -> H2O + O-Succinylbenzoate in the cytosol. O-succinylbenzoate-CoA synthase (EC 4.2.1.113), encoded by menC [SBO_2298].
- ATP + CoA + O-Succinylbenzoate -> AMP + Diphosphate + O-Succinylbenzoyl-CoA in the cytosol. O-succinylbenzoate-CoA ligase (EC 6.2.1.26), encoded by menE [SBO_2297].
- H+ + O-Succinylbenzoyl-CoA -> 1,4-dihydroxy-2-napthoyl-CoA + H2O in the cytosol. 1,4-dihydroxy-2-napthoyl-CoA synthase, encoded by menB [SBO_2299].
- 1,4-dihydroxy-2-napthoyl-CoA + H2O -> CoA + 1,4-Dihydroxy-2-naphthoate + H+ in the cytosol. 1,4-dihydroxy-2-napthoyl-CoA thioesterase, encoded by ybgC [SBO_0595].
- O-Succinylbenzoyl-CoA -> CoA + 1,4-Dihydroxy-2-naphthoate in the cytosol. Naphthoate synthase (EC 4.1.3.36), encoded by menB [SBO_2299].
- H2O + O-Phospho-4-hydroxy-L-threonine -> 4-Hydroxy-L-threonine + Phosphate in the cytosol. 4-Hydroxy-L-threonine synthase (EC 4.2.3.1), encoded by thrC [SBO_0003].
- 4-Hydroxy-L-threonine + ATP -> ADP + H+ + O-Phospho-4-hydroxy-L-threonine in the cytosol. 4-Hydroxy-L-threonine kinase (EC 2.7.1), encoded by thrB [SBO_0002].
- 5-amino-1-(5-phospho-D-ribosyl)imidazole + H2O + NAD+ -> 4-Amino-2-methyl-5-phosphomethylpyrimidine + 2 Formate + 3 H+ + NADH in the cytosol. 4-amino-2-methyl-5-phosphomethylpyrimidine synthetase, encoded by thiC [SBO_4015].
- 4-Amino-2-methyl-5-phosphomethylpyrimidine + ATP -> 2-Methyl-4-amino-5-hydroxymethylpyrimidine diphosphate + ADP in the cytosol. Phosphomethylpyrimidine kinase (EC 2.7.4.7), encoded by thiD [SBO_0924].
- 2-Methyl-4-amino-5-hydroxymethylpyrimidine diphosphate + H2O -> 4-Amino-2-methyl-5-phosphomethylpyrimidine + H+ + Phosphate in the cytosol. 2-Methyl-4-amino-5-hydroxymethylpyrimidine diphosphatase, encoded by cof [SBO_0340] or SBO_1905.
- 2-Methyl-4-amino-5-hydroxymethylpyrimidine diphosphate + 4-Methyl-5-(2-phosphoethyl)-thiazole + H+ -> Diphosphate + Thiamin monophosphate in the cytosol. Thiamine-phosphate diphosphorylase (EC 2.5.1.3), encoded by thiE [SBO_4014].
- ATP + Thiamin monophosphate -> ADP + Thiamine diphosphate in the cytosol. Thiamine-phosphate kinase (EC 2.7.4.16), encoded by thiL [SBO_0311].
- H2O + Thiamine diphosphate -> H+ + Phosphate + Thiamin monophosphate in the cytosol. Thiamin pyrophosphatase (EC 3.6.1.-, 3.6.1.15), encoded by SBO_1905.
- ADP + H+ + Thiamine diphosphate -> Adenosine thiamine triphosphate + Phosphate in the cytosol. ThDP adenylyl transferase (EC 2.7.7), no gene assigned.
- L-Aspartate + H+ -> Beta-Alanine + CO2 in the cytosol. Aspartate 1-decarboxylase (EC 4.1.1.15, 4.1.1.11), encoded by panD [SBO_0120].
- Beta-Alanine + ATP + (R)-Pantoate -> AMP + H+ + (R)-Pantothenate + Diphosphate in the cytosol. Pantothenate synthase (EC 6.3.2.1), encoded by panC [SBO_0122].
- ATP + (R)-Pantothenate -> D-4'-Phosphopantothenate + ADP + H+ in the cytosol. Pantothenate kinase (EC 2.7.1.33), encoded by coaA [SBO_3994].
- D-4'-Phosphopantothenate + CTP + L-Cysteine -> N-((R)-4-Phosphopantothenoyl)-L-cysteine + CMP + H+ + Diphosphate in the cytosol. Phosphopantothenate-cysteine ligase (EC 6.3.2.5), encoded by dfp [SBO_3641].
- N-((R)-4-Phosphopantothenoyl)-L-cysteine + H+ -> CO2 + Pantetheine 4'-phosphate in the cytosol. Phosphopantothenoylcysteine decarboxylase (EC 4.1.1.36), encoded by dfp [SBO_3641].
- ATP + H+ + Pantetheine 4'-phosphate -> Dephospho-CoA + Diphosphate in the cytosol. Pantetheine-phosphate adenylyltransferase (EC 2.7.7.3), encoded by kdtB [SBO_3636].
- ATP + Dephospho-CoA -> ADP + CoA + H+ in the cytosol. Dephospho-CoA kinase (EC 2.7.1.24), encoded by yacE [SBO_0091].
- ATP + Dephospho-CoA -> 2'-(5''-triphosphoribosyl)-3'-dephospho-CoA + Adenine in the cytosol. Triphosphoribosyl-dephospho-CoA synthase (EC 2.4.2.52), encoded by citG [SBO_0478].
- ATP + Cobinamide + H+ <-> Adenosyl cobinamide + Inorganic triphosphate in the cytosol. Cobinamide adenyltransferase (EC 2.5.1.17), encoded by btuR [SBO_1796].
- ATP + Cob(I)alamin + H+ <-> Adenosylcobalamin + Inorganic triphosphate in the cytosol. Cob(I)alamin adenosyltransferase (EC 2.5.1.17), encoded by btuR [SBO_1796].
- D-biotin d-sulfoxide + H+ + NADH -> Biotin + H2O + NAD+ in the cytosol. Biotin sulfoxide reductase, encoded by bisC [SBO_3553].
- D-biotin d-sulfoxide + H+ + NADPH -> Biotin + H2O + NADP+ in the cytosol. Biotin sulfoxide reductase (EC 1.-.-.-), encoded by bisC [SBO_3553].
- Chorismate -> 4-Hydroxybenzoate + Pyruvate in the cytosol. Chorismate pyruvate lyase (EC 4.1.3.40), encoded by ubiC [SBO_4078].
- GTP + H2O -> Cyclic pyranopterin monophosphate + Diphosphate in the cytosol. Cyclic pyranopterin monophosphate synthase (EC 4.1.99.18), encoded by moaA [SBO_0668] and moaC [SBO_0670].
- Cyclic pyranopterin monophosphate + Copper + 2 MoaD Protein with thiocarboxylate -> 5 H+ + 2 MoaD Protein with carboxylate + Molybdopterin in the cytosol. Molybdopterin synthase, encoded by moaD [SBO_0671] and moaE [SBO_0672].
- ATP + H+ + MoaD Protein with carboxylate -> MoaD Protein with bound AMP + Diphosphate in the cytosol. Molybdopterin synthase sulfurylase, encoded by moeB [SBO_0716].
- IscS with bound sulfur + MoaD Protein with bound AMP + NADH -> AMP + IscS sulfur acceptor protein + MoaD Protein with thiocarboxylate + NAD+ in the cytosol. MoaD sulfuration (nadh, assumed), encoded by yfhO [SBO_2554] and moaD [SBO_0671].
- L-Cysteine + IscS sulfur acceptor protein -> L-Alanine + IscS with bound sulfur in the cytosol. ISC Cysteine desulfuration, encoded by yfhO [SBO_2554].
- L-Alanine + Pimeloyl-[acyl-carrier protein] -> 8-Amino-7-oxononanoate + Acyl carrier protein + CO2 in the cytosol. 8-amino-7-oxononanoate synthase (EC 2.3.1.47), encoded by bioF [SBO_0663].
- 8-Amino-7-oxononanoate + S-Adenosyl-L-methionine <-> S-Adenosyl-4-methylthio-2-oxobutanoate + 7,8-Diaminononanoate in the cytosol. Adenosylmethionine-8-amino-7-oxononanoate transaminase (EC 2.6.1.62), encoded by bioA [SBO_0661].
- ATP + CO2 + 7,8-Diaminononanoate -> ADP + Dethiobiotin + 3 H+ + Phosphate in the cytosol. Dethiobiotin synthase (EC 6.3.3.3), encoded by bioD [SBO_0665].
- [2Fe-2S] iron-sulfur cluster + S-Adenosyl-L-methionine + Dethiobiotin -> [2Fe-1S] desulfurated iron-sulfur cluster + Biotin + 5'-Deoxyadenosine + H+ + L-Methionine in the cytosol. Biotin synthase, encoded by bioB [SBO_0662].
- [2Fe-1S] desulfurated iron-sulfur cluster + IscS with bound sulfur + IscU scaffold protein -> 4 H+ + IscS sulfur acceptor protein + IscU with bound [2Fe-2S] cluster in the cytosol. ISC [2Fe-2S] regeneration, encoded by yfhO [SBO_2554] and SBO_2553.
- FADH2 + 2 Fe2+ + 2 IscS with bound sulfur + IscU with bound [2Fe-2S] cluster -> FAD + 6 H+ + 2 IscS sulfur acceptor protein + IscU with two bound [2Fe-2S] clusters in the cytosol. ISC [2Fe-2S] Synthesis II, encoded by cyaY [SBO_3819] and yfhO [SBO_2554] and SBO_2553.
- FADH2 + 2 H+ + IscU with two bound [2Fe-2S] clusters -> FAD + IscU with bound [4Fe-4S] cluster in the cytosol. ISC [4Fe-4S] Reduction, encoded by SBO_2553.
- 4 H+ + IscU with bound [4Fe-4S] cluster -> [4Fe-4S] iron-sulfur cluster + IscU scaffold protein in the cytosol. ISC [4Fe-4S] Transfer, encoded by yfhF [SBO_2552] and SBO_2553.
- 2 [4Fe-4S] iron-sulfur cluster + Hydrogen peroxide + 2 H+ -> 2 [3Fe-4S] damaged iron-sulfur cluster + 2 Iron (Fe3+) + 2 H2O in the cytosol. Iron-sulfur cluster damage (peroxide, spontaneous), spontaneous (no gene).
- [3Fe-4S] damaged iron-sulfur cluster + Fe2+ -> [4Fe-4S] iron-sulfur cluster in the cytosol. Iron-sulfur cluster repair, encoded by ytfE [SBO_4234].

Subsystem: Cofactor and Prosthetic Group Biosynthesis